Reaction: SBP-EpoR + Streptavidin <-> SAv-SBP-EpoR complex (SABIO-RK)

Mus musculus: enzyme, P22629. Source: Covering a broad dynamic range: information processing at the erythropoietin receptor (PMID 20488988).
  - Streptavidin + SBP-EpoR => SAv-SBP-EpoR complex; tissue BaF3 cell; rate const. 3.822e+04 ± 43.33 M^-1 s^-1, concentration(Streptavidin) 1e-10 to 5e-09 M, unknown(Streptavidin) 7.6e-11 ± 1.5e-11 M, Kd(Streptavidin) 2.964e-09 M
  - SAv-SBP-EpoR complex => Streptavidin + SBP-EpoR; tissue BaF3 cell; rate const. 0.0001133 ± 1.267e-07 s^-1